Regulon: AgaR regulon
Species: Streptococcus uberis 0140J
Database: RegPrecise 3
Biological process: N-acetylgalactosamine utilization
Effector: N-acetylgalactosamine
Regulator family: GntR/Others
Regulator locus tag: SUB0041
Regulog: AgaR - Streptococcaceae
Regulator type: Transcription factor
Regulation mode: repressor
Size: 6 genes in 2 operons
Method: comparative genomics reconstruction; positions are relative to the first gene's start codon

Regulated operons:
Operon agaR
  Site: ATTTCTGTTATAATAGTTCT at -53 (score 5.1)
  agaR (SUB0041): N-acetylgalactosamine utilization transcriptional regulator AgaR, GntR family
Operon bgaC-gadV-gadW-gadE-gadF
  Site: AGAACTATTATAACAGAAAT at -103 (score 5.1)
  bgaC (SUB0042): Beta-galactosidase (EC 3.2.1.23)
  gadV (SUB0043): Predicted galactosamine disaccharide-specific PTS system, IIB component (EC 2.7.1.69)
  gadW (SUB0044): Predicted galactosamine disaccharide-specific PTS system, IIC component (EC 2.7.1.69)
  gadE (SUB0045): Predicted galactosamine disaccharide-specific PTS system, IID component (EC 2.7.1.69)
  gadF (SUB0046): Predicted galactosamine disaccharide-specific PTS system, IIA component (EC 2.7.1.69)
